Organism: Homo sapiens
Source: UniProt tissue, tissue

Members (10):
- BIRC7, BRWD3, DDR1, ENO1, ENO2, ENO3, KMT2D, NAA15, POGLUT1, WNT10B

Category: Most adult tissues